Organism: Homo sapiens

Regulation collected from pathway and interaction resources:
- MCL1 (Induced myeloid leukemia cell differentiation protein Mcl-1) inhibits [this gene product] [HINT, HPRD, IntAct, Lit-BM-17, SPIKE, Wang; PMID 15721256, 16007132, 21613222, 22516262, 26431330, 31459977, 33961781, 16697956, 15694340, 21730980, 26186194, 28202514, 17145710]
- TP53 (Cellular tumor antigen p53) activates (majority of sources) or inhibits [this gene product] [ACSN, Cui2007, HINT, SPIKE, Wang; PMID 11463391, 11463392, 14634023, 14684737, 16990795, 18443131, 33631672, 12574499]
- E2F1 (Transcription factor E2F1) activates [this gene product] [ACSN, Cui2007, SPIKE, Wang; PMID 11463391, 11463392, 14634023, 14684737, 18319725]
- TP73 (Tumor protein p73) activates [this gene product] [ACSN, Cui2007, SPIKE, Wang; PMID 11463391, 11463392, 14634023, 14684737, 19788416]
- IKBKB (Inhibitor of nuclear factor kappa-B kinase subunit beta) acts on [this gene product] [PhosphoSite, iPTMnet; PMID 21364664, 30712844]
- CHUK (Inhibitor of nuclear factor kappa-B kinase subunit alpha) acts on [this gene product] [PhosphoSite, iPTMnet; PMID 21997190]
- ERBB2 (Receptor tyrosine-protein kinase erbB-2) inhibits [this gene product] [PhosphoSite, SIGNOR, iPTMnet; PMID 24236056]
- SP1 (Transcription factor Sp1) activates [this gene product] [SPIKE, Wang; PMID 18811981]
- TRIM28 (Transcription intermediary factor 1-beta) inhibits [this gene product] [SPIKE; PMID 17942393]
- Signalling regulators without a cited paper, each activates [this gene product]: KAT2A, TADA2B, TAF9, TP63 [Wang]
- Signalling regulators without a cited paper, each inhibits [this gene product]: SNAI2 [Wang]
- TP53 (Cellular tumor antigen p53) induces transcription of [this gene product] [DoRothEA-A, DoRothEA-reviews, ExTRI, HOCOMOCO, HTRI, HTRIdb, IntAct, JASPAR, KEGG, KEGG-MEDICUS, NTNU.Curated, PAZAR, ReMap, RegNetwork, SIGNOR, TFactS, TRED, TRRUST, DoRothEA confidence A; PMID 11463391, 11463392, 11572983, 11756653, 12384701, 14665630, 15007388, 15489892, 15790310, 15988033, 16151013, 16462759, 17047080, 17280505, 17360476, 17390010, 17440969, 17610896, 17989286, 18397889, 18579560, 18657356, 18755897, 20190809, 20331637, 20478995, 21835778, 22763818, 22948151, 23678107, 23916609]
- TP73 (Tumor protein p73) induces transcription of [this gene product] [ExTRI, GEREDB, HOCOMOCO, JASPAR, KEGG, KEGG-MEDICUS, SIGNOR, TRRUST, DoRothEA confidence A; PMID 15650240, 15865927, 17700533, 18565851, 18579560, 19421143]
- MYC (Myc proto-oncogene protein) induces transcription of [this gene product] [DoRothEA-A, ExTRI, GEREDB, HTRI, HTRIdb, ReMap, RegNetwork, TRED, DoRothEA confidence A; PMID 12384701, 12695333, 19815507, 20145032, 21835778]
- FOXO3 (Forkhead box protein O3) induces transcription of [this gene product] [ExTRI, TFactS, TRRUST, DoRothEA confidence D; PMID 16801400, 20978166, 21654193, 24567336]
- SP1 (Transcription factor Sp1) induces transcription of [this gene product] [ExTRI, HOCOMOCO, NTNU.Curated, ReMap, DoRothEA confidence C; PMID 15489892, 15790310, 18579560, 18811981]
- DDIT3 (DNA damage-inducible transcript 3 protein) induces transcription of [this gene product] [ExTRI, GOA, NTNU.Curated; PMID 20430872, 21159964, 22761832]
- DDIT3 (DDIT3 upstream open reading frame protein) induces transcription of [this gene product] [ExTRI, GOA, NTNU.Curated; PMID 20430872, 21159964, 22761832]
- E2F1 (Transcription factor E2F1) induces transcription of [this gene product] [ExTRI, NTNU.Curated, SIGNOR, TFactS, TRRUST, DoRothEA confidence A; PMID 14684737, 17263886]
- FOSB+JUN complex induces transcription of [this gene product] [ExTRI, NTNU.Curated; PMID 19638343, 20430872]
- FOSB+JUNB complex induces transcription of [this gene product] [ExTRI, NTNU.Curated; PMID 19638343, 20430872]
- FOSB+JUND complex induces transcription of [this gene product] [ExTRI, NTNU.Curated; PMID 19638343, 20430872]
- FOSL1+JUN complex induces transcription of [this gene product] [ExTRI, NTNU.Curated; PMID 19638343, 20430872]
- FOSL1+JUNB complex induces transcription of [this gene product] [ExTRI, NTNU.Curated; PMID 19638343, 20430872]
- FOSL1+JUND complex induces transcription of [this gene product] [ExTRI, NTNU.Curated; PMID 19638343, 20430872]
- FOSL2+JUN complex induces transcription of [this gene product] [ExTRI, NTNU.Curated; PMID 19638343, 20430872]
- FOSL2+JUNB complex induces transcription of [this gene product] [ExTRI, NTNU.Curated; PMID 19638343, 20430872]
- FOSL2+JUND complex induces transcription of [this gene product] [ExTRI, NTNU.Curated; PMID 19638343, 20430872]
- FOS+JUN complex induces transcription of [this gene product] [ExTRI, NTNU.Curated; PMID 19638343, 20430872]
- FOS+JUNB complex induces transcription of [this gene product] [ExTRI, NTNU.Curated; PMID 19638343, 20430872]
- FOS+JUND complex induces transcription of [this gene product] [ExTRI, NTNU.Curated; PMID 19638343, 20430872]
- JUN complex induces transcription of [this gene product] [ExTRI, NTNU.Curated; PMID 19638343, 20430872]
- JUN (Transcription factor Jun) induces transcription of [this gene product] [HOCOMOCO, JASPAR, NTNU.Curated, ReMap, DoRothEA confidence C; PMID 19638343, 20430872]
- JUNB complex induces transcription of [this gene product] [ExTRI, NTNU.Curated; PMID 19638343, 20430872]
- JUNB+JUND complex induces transcription of [this gene product] [ExTRI, NTNU.Curated; PMID 19638343, 20430872]
- JUND complex induces transcription of [this gene product] [ExTRI, NTNU.Curated; PMID 19638343, 20430872]
- JUN+JUNB complex induces transcription of [this gene product] [ExTRI, NTNU.Curated; PMID 19638343, 20430872]
- JUN+JUND complex induces transcription of [this gene product] [ExTRI, NTNU.Curated; PMID 19638343, 20430872]
- TP63 (Tumor protein 63) induces transcription of [this gene product] [ExTRI, NTNU.Curated; PMID 21527555, 24117128]
- ATF4 (Cyclic AMP-dependent transcription factor ATF-4) induces transcription of [this gene product] [ExTRI, NTNU.Curated, ReMap, DoRothEA confidence D; PMID 21159964]
- CTBP2 (C-terminal-binding protein 2) induces transcription of [this gene product] [ExTRI, NTNU.Curated; PMID 19798104]
- CTCF (Transcriptional repressor CTCF) induces transcription of [this gene product] [PAZAR, TRRUST, DoRothEA confidence A; PMID 20818159]
- ETV6 (Transcription factor ETV6) induces transcription of [this gene product] [SIGNOR, TRRUST, DoRothEA confidence D; PMID 16828711]
- HES1 (Transcription factor HES-1) represses transcription of [this gene product] [Pavlidis2021; PMID 25784680]
- IRF1 (Interferon regulatory factor 1) induces transcription of [this gene product] [ARACNe-GTEx, ExTRI, HOCOMOCO, JASPAR, NTNU.Curated, ReMap, DoRothEA confidence B; PMID 19851330]
- NKX6-3 (Homeobox protein Nkx-6.3) induces transcription of [this gene product] [GOA; PMID 26314965]
- NR1I2 (Nuclear receptor subfamily 1 group I member 2) induces transcription of [this gene product] [HTRI, HTRIdb, DoRothEA confidence D; PMID 19129222]
- NR4A3 (Nuclear receptor subfamily 4 group A member 3) induces transcription of [this gene product] [SIGNOR; PMID 30455429]
- PARK7 (Parkinson disease protein 7) represses transcription of [this gene product] [GOA; PMID 22683601]
- SMAD3 (SMAD family member 3) induces transcription of [this gene product] [ExTRI, NTNU.Curated; PMID 23243310]
- SMAD4 (SMAD family member 4) induces transcription of [this gene product] [ExTRI, NTNU.Curated; PMID 23243310]
- SOX4 (Transcription factor SOX-4) induces transcription of [this gene product] [ExTRI, NTNU.Curated; PMID 23916609]
- TCF3 (Transcription factor E2-alpha) represses transcription of [this gene product] [ARACNe-GTEx, ReMap, SIGNOR, TRRUST, DoRothEA confidence A; PMID 23684607]
- ZNF331 (Zinc finger protein 331) induces transcription of [this gene product] [NTNU.Curated; PMID 20395210]
- hsa-miR-222-3p targets the mRNA of [this gene product] [miRDeathDB, miRTarBase, miRecords, ncRDeathDB; PMID 20813046, 21042732, 22075712, 24452416, 26249174, 25474084]
- hsa-miR-221 targets the mRNA of [this gene product] [miRDeathDB, miRTarBase, miRecords, ncRDeathDB; PMID 20813046, 21042732, 22075712, 26249174]
- hsa-miR-222-5p targets the mRNA of [this gene product] [miRDeathDB, ncRDeathDB; PMID 20813046, 21042732, 24452416, 25474084]
- hsa-miR-125b targets the mRNA of [this gene product] [miRTarBase, miRecords, ncRDeathDB; PMID 20886540, 21935352, 23585871]
- hsa-miR-483-3p targets the mRNA of [this gene product] [miRDeathDB, miRTarBase, ncRDeathDB; PMID 20388800, 21859927, 27120784]
- hsa-miR-221* targets the mRNA of [this gene product] [miRDeathDB, ncRDeathDB; PMID 20813046, 21042732]
- hsa-miR-125b-1-3p targets the mRNA of [this gene product] [ncRDeathDB; PMID 23585871]
- hsa-miR-125b-2* targets the mRNA of [this gene product] [ncRDeathDB; PMID 23585871]
- hsa-miR-149 targets the mRNA of [this gene product] [miRTarBase; PMID 23873935]
- hsa-miR-296 targets the mRNA of [this gene product] [miRTarBase, miRecords, ncRDeathDB; PMID 21633093]
- hsa-miR-320a-3p targets the mRNA of [this gene product] [ncRDeathDB; PMID 23876508]
- hsa-miR-34a targets the mRNA of [this gene product] [ncRDeathDB; PMID 18755897]
- hsa-miR-34a* targets the mRNA of [this gene product] [ncRDeathDB; PMID 18755897]
- hsa-miR-34b-3p targets the mRNA of [this gene product] [ncRDeathDB; PMID 18755897]
- hsa-miR-34b;hsa-miR-34b* targets the mRNA of [this gene product] [ncRDeathDB; PMID 18755897]
- hsa-miR-34c-3p targets the mRNA of [this gene product] [ncRDeathDB; PMID 18755897]
- hsa-miR-34c-5p targets the mRNA of [this gene product] [ncRDeathDB; PMID 18755897]
- mdm2-as acts on [this gene product] [ncRDeathDB; PMID 19010821]
- Phosphorylation at Ser10 by CHUK [PhosphoSite]; IKBKB [PhosphoSite]
- Phosphorylation at Tyr58 by ERBB2 [PhosphoSite, SIGNOR; PMID 24236056]
- Phosphorylation at Ser96 by IKBKB [PhosphoSite]
- Phosphorylation at Ser106 by IKBKB [PhosphoSite]
- Phosphorylation at Tyr152 by ERBB2 [PhosphoSite, SIGNOR; PMID 24236056]
- Phosphorylation at Tyr172 by ERBB2 [PhosphoSite, SIGNOR; PMID 24236056]
- Binding partners, no direction known: TP53AIP1 [KEGG]

Intercellular roles and location: intracellular
SIGNOR pathways: Mitochondrial Control of Apoptosis

Target: BBC3
Identifier: Q9BXH1
Protein name: Bcl-2-binding component 3, isoforms 1/2